Solute carrier family 25 (Mitochondrial carrier (gene SLC25A4, UniProt Q3ZC05, BMDBP01343)

Organism: Bos taurus
Type: enzyme
General function: Involved in binding

Associated metabolites
Adenine; 7-Methyladenine